FANCA: innate immunity interactions
Curated in InnateDB. Organism: Homo sapiens.

CHUK physically interacts with FANCA (physical interaction). coimmunoprecipitation, epithelial cell, cervical cancer cell line, PMID 12210728; two hybrid, PMID 14499622
IKBKB physically interacts with FANCA (physical interaction). two hybrid, PMID 12210728; anti tag coimmunoprecipitation, epithelial cell, cervical cancer cell line, PMID 12210728
PLCG1 interacts with FANCA (physical association). peptide array, PMID 17474147
Phosphorylation of FANCA by IKBKB (phosphorylation; IKBKB as enzyme, FANCA as enzyme target). in-gel kinase assay, PMID 12210728